urease beta subunit (ureB, PA4867)

Organism: Pseudomonas aeruginosa PAO1
Location: Cytoplasmic

Reactions:
urea + 2 H+ + H2O => 2 ammonium + CO2